Isopentenyl-diphosphate Delta-isomerase 2 (gene IDI2, UniProt Q9BXS1, HMDBP01540, locus 10p15.3); also called IPP isomerase 2, IPPI2, Isopentenyl pyrophosphate isomerase 2

Organism: Homo sapiens
EC: 5.3.3.2
Location: Peroxisome
General function: Lipid transport and metabolism
Specific function: Catalyzes the 1,3-allylic rearrangement of the homoallylic substrate isopentenyl (IPP) to its highly electrophilic allylic isomer, dimethylallyl diphosphate (DMAPP).
Domains: NUDIX (PF00293)

Reactions:
Isopentenyl pyrophosphate = Dimethylallylpyrophosphate (experimental data; R01123)

Pathways:
dimethylallyl diphosphate biosynthesis; Terpenoid backbone biosynthesis (map00900)

Associated metabolites:
Isopentenyl pyrophosphate; Dimethylallylpyrophosphate; Magnesium

Gene Ontology:
Biological process: dimethylallyl diphosphate biosynthetic process; isoprenoid biosynthetic process; cholesterol biosynthetic process
Cellular component: peroxisome; cytosol
Function: isomerase activity; intramolecular oxidoreductase activity; intramolecular oxidoreductase activity, transposing c=c bonds; isopentenyl-diphosphate delta-isomerase activity; catalytic activity; hydrolase activity
Molecular function: isopentenyl-diphosphate delta-isomerase activity; hydrolase activity; metal ion binding
Process: metabolic process; lipid metabolic process; cellular lipid metabolic process; isoprenoid metabolic process; isoprenoid biosynthetic process; primary metabolic process

References:
PMID 14702039, PMID 15489334, PMID 17202134